Reactions and enzymes of one metabolic pathway
1. 2 glyphosate + O2 = 2 aminomethylphosphonate + 2 glyoxylate
   enzyme: glyphosate oxidoreductase (EC 1.5.3.23)
   note: natural substrates
   ids: MetaCyc RXN-17950; BRENDA BR51790
Gene names in square brackets are Swiss-Prot proteins with that EC number.

Pathway: glyphosate degradation I (MetaCyc pathway; reactions matched in BKMS-react)